Pathway figure: TGFB superfamily signaling pathway
Paper: Transforming Growth Factor-β1 as a Common Target Molecule for Development of Cardiovascular Diseases, Renal Insufficiency and Metabolic Syndrome. Ken-ichi Aihara, et al. Cardiol Res Pract. 2011;2011:175381. PMC3018616, Figure 1
Text mining of the figure suggests these Homo sapiens genes: LAP, PLG, SMAD2, SMAD3, SMAD7, SMAD6, SMAD5, SMAD1, SMAD4

Caption: Schematic diagram of TGF-β superfamily signaling pathway. TGF-β is produced as a latent protein that is activated by various factors including plasmin, MMPs, and Tsp-1. Active form of TGF-β binds to its receptors and induces Smad2/3 phosphorylation, and BMPs induce Smad1/5/8 phosporylation. Activated R-Smads, form heteromeric complexes with Smad4 and regulate the expression of target genes of TGF-β such as fibronectin, collagen type I, PAI-1 and MMP-2 in the nucleus. TGF-β: transforming growth factor-β, LAP: latency-associated peptide, MMPs: metalloproteinases, Tsp-1: thrombospondin-1 and BMP: bone morphogenetic protein.
